Pathway figure: Ochratoxin A-Induced Nephrotoxicity: Up-to-Date Evidence
Paper: Ochratoxin A-Induced Nephrotoxicity: Up-to-Date Evidence. Chong-Sun Khoi, et al. Int J Mol Sci. 2021 Oct;22(20):11237. PMC8539333, F1
Text mining of the figure suggests these Homo sapiens genes: PTEN, OAT, AHR, CYP1A2, CYP1A1, CYP3A4, CDK2, CDK4, CCND1, CCNE1, GPX1, DNMT1, STAT3, TRAP1, BAX, NLRP3

Caption: Effects of OTA-induced nephrotoxicity are illustrated, and the potential signal pathways are summarized. OTA uptake by proximal tubular cells with organic anion transporter. OTA activates AhR and PXR signaling pathways to induce cytochrome P450 1A1 (CYP1A1), CYP1A2, and CYP3A4, leading to increased ROS production. Meanwhile, OTA induced autophagy and UPS led to apoptosis with MEK1/2/ERK1/2 pathway. OTA attenuated cholesterol and sphingomyelin to disrupt lipid raft formation which led to cell apoptosis through PTEN/PI3K/AKT pathway. Besides, OTA inhibited occluding and ZO1 to disrupt tight junction. In addition, OTA activated DNMT1-dependent JAK2/STAT3 signaling pathway to induce apoptosis and DNA damage. OTA could promote NF-kB translocated to nucleus which induced inflammation. OTA also inhibits TRAP-1 which regulated mitochondria-mediated and ER stress-excited apoptosis. Furthermore, OTA activated NRPL3 inflammasome and caused caspase1-dependent pyroptosis. OTA also activated p53 which suppressed cyclin D1, CDk2 and CDk4, leading to cell cycle arrest. AhR, aryl hydrocarbon receptor; Akt, serine/threonine-specific protein kinases; Bax, Bcl-2 associated x protein; Cdk2, cyclin dependent kinase 2; Cdk4, cyclin dependent kinase 4; CHOP, CAAT/enhancer-binding protein (C/EBP) homologous protein; CYP1A1, cytochrome P450 1A1; CYP1A2, cytochrome P450 1A2; CYP3A4, cytochrome P450 3A4; CytC, cytochrome C; DNMT1, DNA methyltransferase 1; ER stress, endoplasmic reticulum stress; ERK 1/2, extracellular signal-regulated kinases 1/2; JAK2, Janus kinase 2; MEK 1/2, mitogen-activated protein kinase kinase 1/2; NF-κB, nuclear factor kappa-light-chain-enhancer of activated B cell; NLRP3, NLR family pyrin domain containing 3; OAT, organic anion transporter; PTEN, phosphatase and tensin homolog; PI3K, phosphoinositide 3-kinases; PXR, pregnane X receptor; ROS, reactive oxygen species; STAT3, signal transducer and activator of transcription 3; TRAP-1, tumor necrosis factor receptor-associated protein 1; UPS, ubiquitin-proteasome system; ZO-1, Zonula occludens protein 1.
